FIN1 (SGD:S000002537)
Organism: Saccharomyces cerevisiae S288C
Type: Gene Ontology causal activity model

Annotated activities:
- FIN1 has microtubule binding [mutant phenotype: PMID 17804403]
- FIN1 acts in mitotic spindle organization [mutant phenotype: PMID 17173039]
- FIN1 acts in mitotic sister chromatid segregation [mutant phenotype: PMID 17173039]
- FIN1 acts in protein localization to kinetochore (input GLC7) [mutant phenotype: PMID 19948764]
- FIN1 acts in intermediate filament cytoskeleton organization [direct assay: PMID 12551942]
- FIN1 acts in deactivation of mitotic spindle assembly checkpoint [mutant phenotype: PMID 19948764]
- FIN1 has structural constituent of cytoskeleton [direct assay: PMID 11929974]
Other statements:
- FIN1 (located in astral microtubule) [direct assay: PMID 17173039]
- FIN1 (located in cytoplasm) [high throughput direct assay: PMID 22842922]
- FIN1 (located in intermediate filament) [direct assay: PMID 11929974]
- FIN1 (located in kinetochore) [direct assay: PMID 19948764]
- FIN1 (located in mitotic spindle) [direct assay: PMID 11929974]
- FIN1 (located in mitotic spindle) [direct assay: PMID 17173039]
- FIN1 (located in nucleus) [direct assay: PMID 11929974]
- FIN1 (located in nucleus) [direct assay: PMID 17173039]
- FIN1 (located in spindle microtubule) [direct assay: PMID 17804403]
- FIN1 (located in spindle pole body) [direct assay: PMID 17173039]
- FIN1 (located in spindle pole body) [direct assay: PMID 17804403]
- FIN1 (part of protein phosphatase type 1 complex) [physical interaction: PMID 19948764]